Pathway figure: The IGF-1R signaling network and nodes of therapeutic blockade
Paper: Molecular Pathways: Clinical Applications and Future Direction of Insulin-Like Growth Factor-1 Receptor Pathway Blockade. Wade T. Iams, et al. Clin Cancer Res. ;21(19):4270-4277. PMC4593065, F1
Possible Homo sapiens genes, matched automatically to the figure's text: IGF1R, IGF2, IGF1, INSR, IRS2, IRS1, GRB2, MTOR, RHOA, AKT1, BAD, IGF2R

Caption: Schematic representation of the IGF-1R signaling network and nodes of therapeutic blockade. The IGF-1R signaling pathway is composed of three receptor tyrosine kinases - insulin-like growth factor-1 receptor (IGF-1R), insulin-like growth factor-2 receptor (IGF-2R), and insulin receptor (INSR); three ligands – Insulin, IGF-1, and IGF-2 (formerly known as somatomedins) (, ); and six serum Insulin-like Growth Factor Binding Proteins (IGFBPs). The IGFBPs, of which IGFBP3 is the most common, serve as regulators of the pathway by determining the bioavailability of IGF-1 and IGF-2 ligands (). Both IGF-1 and IGF-2 exert their effects through autocrine, paracrine, and endocrine mechanisms, and both can activate the IGF-1R pathway. For simplification, IGF-1 ligand only is shown binding to IGF-1R. IGF-1 binding to IGF-1R promotes receptor homodimerization or heterodimerization with INSR. Ligand-activated IGF-1R first binds to intracellular adaptor proteins, such as insulin receptor substrate1 (IRS1) and SHC. These adaptor proteins transmit signals through the phosphatidyl-inositol-3 kinase (PI3K)-AKT1-mammalian target of rapamycin (MTOR) pathway and through the mitogen activated protein kinase (MAPK) pathway. Activated IGF-1R promotes cellular motility through activation of IRS2, which alters integrin expression through poorly understood mechanisms involving the small G protein RHOA, focal adhesion kinase (FAK), Rho-kinase (ROCK), PI3K, and other signaling molecules. Of note, IGF2R is a repository for IGF-2, and it has no intracellular signaling activity. IGF-2R acts as a tumor suppressor gene, as when IGF-2R function is lost, IGF-2 is able to bind IGF-1R and promote tumorigenesis (). Targets for potential monotherapy and combinatorial therapeutic strategies are noted in the figure. TKI: tyrosine kinase inhibitor. mAb: monoclonal antibody.
